ZCCHC13 (Homo sapiens): relations recorded in Comparative Toxicogenomics Database

ZCCHC13 is affected by benzo[a]pyrene [PMID 27901495]; clothianidin [PMID 31626844]; rifampicin [PMID 24552687].